Other in Lactococcus lactis
Subsystem of Flahaut2013 - Genome-scale metabolic model of L.lactis (MG1363) (BioModels MODEL1310300000), a genome-scale metabolic model of Lactococcus lactis. It holds 1 reaction.

- Ammonium ⇌ H + Ammonia in the cytoplasm. nh4 Dissociation, no gene assigned.